Ortholog: polyenoic fatty acid isomerase
KEGG ortholog K20706
Symbol: PFI
EC: 5.3.3.13

## Reactions catalysed
* (5Z,8Z,11Z,14Z,17Z)-Icosapentaenoic acid <=> (5Z,7E,9E,14Z,17Z)-Icosapentaenoate (R06502)

## Functional classification
* KEGG Orthology (KO) > Not Included in Pathway or Brite > Unclassified: metabolism > Enzymes with EC numbers
* Enzymes > 5. Isomerases > 5.3  Intramolecular oxidoreductases > 5.3.3  Transposing C=C bonds > 5.3.3.13  polyenoic fatty acid isomerase

## Cross-references
* GO: 0034016

## References
* Wise ML et al. Characterization of the substrate binding site of polyenoic fatty acid isomerase, a novel enzyme from the marine alga Ptilota filicina. Biochemistry 36:2985-92 (1997) PMID:9062129
